Organism: Homo sapiens

Regulation collected from pathway and interaction resources:
CDK1 (Cyclin-dependent kinase 1) acts on [this gene product] [HPRD, HPRD-phos, NetworKIN, PhosphoPoint, PhosphoSite, SPIKE, iPTMnet, phosphoELM; PMID 16565220, 16964243, 17287340, 18669648, 18691976, 18767875, 19007248, 19413330, 19415658, 19651622, 19664994, 19664995, 19691289, 20058876, 20068231, 8034666, 11901153, 17081983, 17570479, 90263082, 16189514]
PRKCB (Protein kinase C beta type) acts on [this gene product] [BioGRID, HPRD, HPRD-phos, NetworKIN, PhosphoPoint, PhosphoSite, SIGNOR, SPIKE, iPTMnet, phosphoELM; PMID 11901153, 20068231, 8034666, 17570479, 8463284, 8663071, 16189514]
RPS6KB2 (Ribosomal protein S6 kinase beta-2) acts on [this gene product] [PhosphoPoint, PhosphoSite; PMID 16083285, 16565220, 17081983, 90263082]
CASP6 (Caspase-6) activates [this gene product] [Cui2007, HPRD, SPIKE, Wang; PMID 11331782, 11901153, 16189514]
PRKCA (Protein kinase C alpha type) acts on [this gene product] [HINT, HPRD, PhosphoPoint, PhosphoSite, phosphoELM; PMID 11901153, 12135703]
CDK2 (Cyclin-dependent kinase 2) activates [this gene product] [HPRD, NetworKIN, PhosphoSite, Wang, phosphoELM; PMID 17570479]
CDK5 (Cyclin-dependent kinase 5) acts on [this gene product] [HPRD, PhosphoSite, Sparser, phosphoELM; PMID 33030403]
GZMA (Granzyme A) acts on [this gene product] [HPRD, HPRD-phos; PMID 11331782]
MELK (Maternal embryonic leucine zipper kinase) acts on [this gene product] [HPRD, PhosphoPoint; PMID 16216881]
PPP1CA (Serine/threonine-protein phosphatase PP1-alpha catalytic subunit) acts on [this gene product] [DEPOD; PMID 9368037]
PRKCD (Protein kinase C delta type) acts on [this gene product] [HPRD, PhosphoPoint, PhosphoSite, phosphoELM; PMID 11901153]
Signalling regulators without a cited paper, each inhibits [this gene product]: CASP2 [Wang]
Signalling regulators without a cited paper, each acts on [this gene product]: CDK10, CDK11B, CDK12, CDK13, CDK16, CDK17, CDK18, CDK19, CDK20, CDK3, CDK4, CDK6, CDK7, CDK8, CDK9, PRKCE, PRKCG [HPRD, PhosphoSite, phosphoELM]
E2F4 (Transcription factor E2F4) regulates transcription of [this gene product] [HTRIdb, PAZAR, ReMap, DoRothEA confidence B; PMID 17531812]
FOXP3 (Forkhead box protein P3) regulates transcription of [this gene product] [HTRIdb; PMID 20554955]
hsa-miR-373-3p targets the mRNA of [this gene product] [miRecords; PMID 15685193]
Phosphorylation at Ser23 by CDK1 [HPRD, KEA, PhosphoSite, phosphoELM; PMID 16565220, 16964243, 17287340, 18669648, 18691976, 18767875, 19007248, 19413330, 19415658, 19651622, 19664994, 19664995, 19691289, 20058876, 20068231, 8034666, 17081983, 90263082]; CDK5 [HPRD, PhosphoSite, Sparser, phosphoELM; PMID 33030403]; CDK2 [HPRD, PhosphoSite, phosphoELM]; CDK3 [HPRD, PhosphoSite, phosphoELM]; CDK10 [HPRD, PhosphoSite, phosphoELM]; CDK4 [HPRD, PhosphoSite, phosphoELM]; CDK6 [HPRD, PhosphoSite, phosphoELM]; CDK7 [HPRD, PhosphoSite, phosphoELM]; CDK8 [HPRD, PhosphoSite, phosphoELM]; CDK19 [HPRD, PhosphoSite, phosphoELM]; CDK11B [HPRD, PhosphoSite, phosphoELM]; CDK9 [HPRD, PhosphoSite, phosphoELM]; CDK13 [HPRD, PhosphoSite, phosphoELM]; CDK12 [HPRD, PhosphoSite, phosphoELM]; CDK16 [HPRD, PhosphoSite, phosphoELM]; CDK17 [HPRD, PhosphoSite, phosphoELM]; CDK18 [HPRD, PhosphoSite, phosphoELM]; CDK20 [HPRD, PhosphoSite, phosphoELM]
Phosphorylation at Ser393 by RPS6KB2 [KEA; PMID 16083285, 16565220, 17081983, 90263082]; CDK5 [HPRD, PhosphoSite, Sparser, phosphoELM; PMID 33030403]; CDK1 [HPRD, PhosphoSite, phosphoELM]; CDK2 [HPRD, PhosphoSite, phosphoELM]; CDK3 [HPRD, PhosphoSite, phosphoELM]; CDK10 [HPRD, PhosphoSite, phosphoELM]; CDK4 [HPRD, PhosphoSite, phosphoELM]; CDK6 [HPRD, PhosphoSite, phosphoELM]; CDK7 [HPRD, PhosphoSite, phosphoELM]; CDK8 [HPRD, PhosphoSite, phosphoELM]; CDK19 [HPRD, PhosphoSite, phosphoELM]; CDK11B [HPRD, PhosphoSite, phosphoELM]; CDK9 [HPRD, PhosphoSite, phosphoELM]; CDK13 [HPRD, PhosphoSite, phosphoELM]; CDK12 [HPRD, PhosphoSite, phosphoELM]; CDK16 [HPRD, PhosphoSite, phosphoELM]; CDK17 [HPRD, PhosphoSite, phosphoELM]; CDK18 [HPRD, PhosphoSite, phosphoELM]; CDK20 [HPRD, PhosphoSite, phosphoELM]
Phosphorylation at Ser395 by PRKCB [HPRD, KEA, PhosphoSite, SIGNOR, phosphoELM; PMID 20068231, 8034666, 8463284]
Phosphorylation at Ser396 by PRKCB [HPRD, PhosphoSite, phosphoELM]; PRKCA [HPRD, PhosphoSite, phosphoELM]; PRKCG [HPRD, PhosphoSite, phosphoELM]; PRKCD [HPRD, PhosphoSite, phosphoELM]; PRKCE [HPRD, PhosphoSite, phosphoELM]
Cleavage at Arg402 by GZMA [HPRD; PMID 11331782]
Dephosphorylation at Ser405 by PPP1CA [DEPOD; PMID 9368037]
Phosphorylation at Ser405 by PRKCB [HPRD, KEA, PhosphoSite, SIGNOR, phosphoELM; PMID 8034666, 17570479, 8463284]
Phosphorylation at Ser406 by PRKCB [PhosphoSite, phosphoELM]; PRKCA [PhosphoSite, phosphoELM]; PRKCG [PhosphoSite, phosphoELM]; PRKCD [PhosphoSite, phosphoELM]; PRKCE [PhosphoSite, phosphoELM]
Binding partners, no direction known: CASP3 [HPRD, SPIKE; PMID 11901153, 16189514]; KPNA1 [HINT, HuRI, IntAct; PMID 26496610, 35271311, 32296183]; KPNA6 [HINT, HuRI, IntAct; PMID 35271311, 32296183]; LBR [HINT, HPRD, SPIKE; PMID 12490158, 35271311, 16189514]; LMNA [BioGRID, Cui2007, HINT, HPRD, IntAct, Lit-BM-17, SPIKE, Wang; PMID 11792809, 21346760, 24623722, 26524528, 29568061, 29997244, 33961781, 35271311, 37398436, 7628545, 21988832, 30021884, 31467278, 32814053, 19727227, 22412018, 16189514]; LMNB2 [Cui2007, HINT, HuRI, IntAct, Wang; PMID 26524528, 33961781, 35271311, 30021884, 32296183]; MAP1LC3B [DIP, IntAct; PMID 26524528]; PRPH [HPRD, SPIKE; PMID 1986862, 16189514]; TMPO [HINT, HPRD, Lit-BM-17, SPIKE; PMID 26496610, 8324822, 9490046, 16713569]; TMPO [HINT, HPRD, Lit-BM-17, SPIKE; PMID 26496610, 8324822, 9490046, 16713569]

Intercellular roles and location: intracellular
NetPath pathways: Thymic stromal lymphopoietin (TSLP)

Target: LMNB1
Identifier: P20700
Protein name: Lamin-B1